Organism: Staphylococcus aureus (strain MSSA476)

Sub-pathway: staphyloxanthin from farnesyl diphosphate
Step 1 of 5: 4,4'-diapophytoene synthase, gene crtM (SAS2448), UniProt Q6G6B2, EC 2.5.1.96
  2 (2E,6E)-farnesyl diphosphate = 15-cis-4,4'-diapophytoene + 2 diphosphate [RHEA:31547]
  Cofactors: Mg(2+)
  Function: Involved in the biosynthesis of the yellow-orange carotenoid staphyloxanthin, which plays a role in the virulence via its protective function against oxidative stress. Catalyzes the head-to-head condensation of two molecules of farnesyl diphosphate (FPP) into the colorless C(30) carotenoid 4,4'-diapophytoene (dehydrosqualene).
  Evidence for the pathway: by similarity
Step 2 of 5: 4,4'-diapophytoene desaturase (4,4'-diaponeurosporene-forming), gene crtN (SAS2447), UniProt Q6G6B3, EC 1.3.8.-
  15-cis-4,4'-diapophytoene + 3 FAD + 3 H(+) = all-trans-4,4'-diaponeurosporene + 3 FADH2 [RHEA:42800]
  Function: Involved in the biosynthesis of the yellow-orange carotenoid staphyloxanthin, which plays a role in the virulence via its protective function against oxidative stress. Catalyzes three successive dehydrogenation reactions that lead to the introduction of three double bonds into 4,4'-diapophytoene (dehydrosqualene), with 4,4'-diapophytofluene and 4,4'-diapo-zeta-carotene as intermediates, and 4,4'-diaponeurosporene (the major deep-yellow pigment in staphylococci strains) as the end product.
  Evidence for the pathway: by similarity
Step 3 of 5: 4,4'-diaponeurosporene oxygenase, gene crtP (SAS2450), UniProt Q6G6B0, EC 1.14.99.-
  all-trans-4,4'-diaponeurosporene + 2 AH2 + 2 O2 = 4,4'-diaponeurosporenal + 2 A + 3 H2O [RHEA:56104]
  Cofactors: FAD
  Evidence for the pathway: by similarity
Step 4 of 5: 4,4'-diaponeurosporenoate glycosyltransferase, gene crtQ (SAS2449), UniProt Q6G6B1, EC 2.4.1.-
  Location: Cell membrane; Multi-pass membrane protein
  Function: Catalyzes the glycosylation of 4,4'-diaponeurosporenoate, i.e. the esterification of glucose at the C1'' position with the carboxyl group of 4,4'-diaponeurosporenic acid, to form glycosyl-4,4'-diaponeurosporenoate. This is a step in the biosynthesis of staphyloxanthin, an orange pigment present in most staphylococci strains (By similarity).
Step 5 of 5: Glycosyl-4,4'-diaponeurosporenoate acyltransferase, gene crtO (SAS2451), UniProt Q6G6A9, EC 2.3.1.-
  Location: Cell membrane; Single-pass membrane protein
  Function: Catalyzes the acylation of glycosyl-4,4'-diaponeurosporenoate, i.e. the esterification of glucose at the C6'' position with the carboxyl group of the C(15) fatty acid 12-methyltetradecanoic acid, to yield staphyloxanthin. This is the last step in the biosynthesis of this orange pigment, present in most staphylococci strains (By similarity).

Pathway: staphyloxanthin biosynthesis (carotenoid biosynthesis) in Staphylococcus aureus (strain MSSA476).
